Pathway: pyridoxal 5'-phosphate biosynthesis
Organism: Streptomyces coelicolor (strain ATCC BAA-471 / A3(2) / M145)

Class: Cofactor biosynthesis

Member: Pyridoxal 5'-phosphate synthase subunit PdxS, gene pdxS (SCO1523), UniProt Q9L286, EC 4.3.3.6
  aldehydo-D-ribose 5-phosphate + D-glyceraldehyde 3-phosphate + L-glutamine = pyridoxal 5'-phosphate + L-glutamate + phosphate + 3 H2O + H(+) [RHEA:31507]
  Function: Catalyzes the formation of pyridoxal 5'-phosphate from ribose 5-phosphate (RBP), glyceraldehyde 3-phosphate (G3P) and ammonia. The ammonia is provided by the PdxT subunit. Can also use ribulose 5-phosphate and dihydroxyacetone phosphate as substrates, resulting from enzyme-catalyzed isomerization of RBP and G3P, respectively.
  Evidence for the pathway: by sequence model
Member: Pyridoxal 5'-phosphate synthase subunit PdxT, gene pdxT (SCO1522), UniProt Q9L287, EC 4.3.3.6, 3.5.1.2
  aldehydo-D-ribose 5-phosphate + D-glyceraldehyde 3-phosphate + L-glutamine = pyridoxal 5'-phosphate + L-glutamate + phosphate + 3 H2O + H(+) [RHEA:31507]
  L-glutamine + H2O = L-glutamate + NH4(+) [RHEA:15889]
  Evidence for the pathway: by sequence model
